Organism: Bacillales
Source: RegPrecise 3
Regulator type: RNA regulatory element
Genomes: Bacillus clausii KSM-K16 (15 genes); Oceanobacillus iheyensis HTE831 (16 genes); Bacillus subtilis subsp. subtilis str. 168 (17 genes); Bacillus cereus ATCC 14579 (20 genes); Geobacillus kaustophilus HTA426 (14 genes); Bacillus halodurans C-125 (17 genes); Bacillus licheniformis DSM 13 (16 genes); Bacillus pumilus SAFR-032 (16 genes); Paenibacillus sp. JDR-2 (17 genes); Bacillus amyloliquefaciens FZB42 (17 genes); Anoxybacillus flavithermus WK1 (16 genes)

Regulated gene orthologs, most conserved first:
- purE (Phosphoribosylaminoimidazole carboxylase catalytic subunit (EC 4.1.1.21)): 11 of 11 genomes (ABC1024, OB0739, BSU06420, BC0323, GK0257, BH0623, BLi00693, BPUM_0596, Pjdr2_0860, RBAM_006840, Aflv_0228)
- purK (Phosphoribosylaminoimidazole carboxylase ATPase subunit (EC 4.1.1.21)): 11 of 11 genomes (ABC1025, OB0740, BSU06430, BC0324, GK0258, BH0624, BLi00694, BPUM_0597, Pjdr2_0861, RBAM_006850, Aflv_0229)
- purB (Adenylosuccinate lyase (EC 4.3.2.2)): 11 of 11 genomes (ABC1026, OB0741, BSU06440, BC0325, GK0259, BH0625, BLi00695, BPUM_0598, Pjdr2_0862, RBAM_006860, Aflv_0230)
- purC (Phosphoribosylaminoimidazole-succinocarboxamide synthase (EC 6.3.2.6)): 11 of 11 genomes (ABC1027, OB0742, BSU06450, BC0326, GK0260, BH0626, BLi00696, BPUM_0599, Pjdr2_0863, RBAM_006870, Aflv_0231)
- purS (Phosphoribosylformylglycinamidine synthase, PurS subunit (EC 6.3.5.3)): 11 of 11 genomes (ABC1028, OB0743, BSU06460, BC0327, GK0261, BH0627, BLi00697, BPUM_0600, Pjdr2_0864, RBAM_006880, Aflv_0232)
- purQ (Phosphoribosylformylglycinamidine synthase, glutamine amidotransferase subunit (EC 6.3.5.3)): 11 of 11 genomes (ABC1029, OB0744, BSU06470, BC0328, GK0262, BH0628, BLi00698, BPUM_0601, Pjdr2_0865, RBAM_006890, Aflv_0233)
- purL (Phosphoribosylformylglycinamidine synthase, synthetase subunit (EC 6.3.5.3)): 11 of 11 genomes (ABC1030, OB0745, BSU06480, BC0329, GK0263, BH0629, BLi00699, BPUM_0602, Pjdr2_0866, RBAM_006900, Aflv_0234)
- purF (Amidophosphoribosyltransferase (EC 2.4.2.14)): 11 of 11 genomes (ABC1031, OB0746, BSU06490, BC0330, GK0264, BH0630, BLi00700, BPUM_0603, Pjdr2_0867, RBAM_006910, Aflv_0235)
- purM (Phosphoribosylformylglycinamidine cyclo-ligase (EC 6.3.3.1)): 11 of 11 genomes (ABC1032, OB0747, BSU06500, BC0331, GK0265, BH0631, BLi00701, BPUM_0604, Pjdr2_0868, RBAM_006920, Aflv_0236)
- purN (Phosphoribosylglycinamide formyltransferase (EC 2.1.2.2)): 11 of 11 genomes (ABC1033, OB0748, BSU06510, BC0332, GK0266, BH0632, BLi00702, BPUM_0605, Pjdr2_0869, RBAM_006930, Aflv_0237)
- purH (IMP cyclohydrolase (EC 3.5.4.10) / Phosphoribosylaminoimidazolecarboxamide formyltransferase (EC 2.1.2.3)): 11 of 11 genomes (ABC1034, OB0749, BSU06520, BC0333, GK0267, BH0633, BLi00703, BPUM_0606, Pjdr2_0870, RBAM_006940, Aflv_0238)
- purD (Phosphoribosylamine--glycine ligase (EC 6.3.4.13)): 11 of 11 genomes (ABC1035, OB0750, BSU06530, BC0334, GK0268, BH0634, BLi00704, BPUM_0607, Pjdr2_0871, RBAM_006950, Aflv_0239)
- pbuG (Hypoxanthine/guanine permease PbuG): 11 of 11 genomes (ABC0959, OB0723, BSU06370, BC0297, GK0255, BH0608, BLi00688, BPUM_0592, Pjdr2_0851, RBAM_006790, Aflv_0226)
- xpt (Xanthine phosphoribosyltransferase (EC 2.4.2.22)): 9 of 11 genomes (ABC1443, OB1061, BSU22070, BC1569, BH1514, BLi02348, BPUM_1944, Pjdr2_1053, RBAM_020260)
- pbuX (Xanthine permease): 9 of 11 genomes (ABC1444, OB1062, BSU22060, BC1570, BH1513, BLi02347, BPUM_1943, Pjdr2_1054, RBAM_020250)
- guaA (GMP synthase [glutamine-hydrolyzing] (EC 6.3.5.2)): 5 of 11 genomes (OB0716, BC0296, GK0254, BH0607, Aflv_0225)
- nupG (Nucleoside permease NupG): 4 of 11 genomes (BSU39020, BC0363, BLi04195, RBAM_036140)
- pbuE (Purine base efflux pump): 3 of 11 genomes (BSU05800, BPUM_0198, RBAM_006160)
- adeC (Adenine deaminase (EC 3.5.4.2)): 2 of 11 genomes (Pjdr2_1876, Aflv_0257)
- ymfC (Transcriptional regulator, GntR family): 1 of 11 genomes (BC3792)
- yufN (Predicted nucloside ABC transport system, substrate-binding component): 1 of 11 genomes (BC3791)
- yufO (Predicted nucleoside ABC transport system, ATP-binding protein): 1 of 11 genomes (BC3790)
- guaD (5-methylthioadenosine/S-adenosylhomocysteine deaminase (EC 3.5.4.28)): 1 of 11 genomes (BH0746)
- pbuO (Hypoxanthine/guanine permease PbuO): 1 of 11 genomes (Pjdr2_0338)
- yczH (Dienelactone hydrolase family protein): 1 of 11 genomes (Aflv_2212)

Regulog: Purine - Bacillales
Biological process: Purine metabolism
Effector: Adenine; Guanine
Regulator family: RF00167
